Possible Homo sapiens genes, matched automatically to the figure's text: IGF1, DKK1, IHH, HAND2

Caption: The uterine endometrium is stylized in this figure, with predominant signaling pathways represented during the proliferative follicular phase of the menstrual cycle (above dotted line) and during the differentiation of the luteal phase (below dotted line). Arrows on the right indicate relative concentrations of circulating steroid hormone levels. During the follicular phase, the predominant steroid, estrogen (E2; estradiol), acts through its receptor (ER; expressed in epithelium and stroma) to activate the PI3K/Akt pathway and promote inhibitory phosphorylation of GSK-3β, leading to activation of Wnt signaling, regulation of cell cycle proteins and enhanced cell proliferation. E2 also can induce the expression of critical growth factors such as Wnt ligands, IGF1, and FGFs that are secreted by the epithelia and stroma, and which bind to epithelial membrane receptors (i.e. receptor tyrosine kinases, RTKs) to support proliferation. During the luteal phase and early pregnancy, progesterone (P4), as the predominant hormone, antagonizes E2-induced proliferation and promotes differentiation of the glandular epithelium. P4 acts through its receptor (PR) to induce expression of indian hedgehog (IHH) within the epithelium, which binds to Patched (PTCH) on the surface of the stromal cells and through the COUP-TFII and Hand2 complex inhibits expression of FGFs. In addition, P4 also appears to induce the stromal expression of the Wnt signaling antagonist, dickkopf-related protein 1 (DKK1) and the transcription factor, FOXO1, which leads to inhibition of Wnt signaling, inhibition of cell cycle progression, and expression of decidualization-specific genes for stromal cell differentiation. Frequent alterations in endometrial cancer include altered ER/PR expression, PTEN loss of function, activation of PI3K/AKT signaling, and mutations to FGFR; these events are predicted to impact PR actions in the context of tumorigenesis.
Paper: Progesterone action in breast, uterine, and ovarian cancers. Caroline H. Diep, et al. J Mol Endocrinol. ;54(2):R31-R53. PMC4336822, Figure 3
Pathway figure: Progesterone action in breast, uterine, and ovarian cancers
